Maltoheptaose
KEGG glycan G00689
Also called: (Glc)7

## Properties
  Mass: 1153
  Composition: (Glc)7
